molecular chaperone HtpG
KEGG ortholog K04079
Symbol: HSP90A, htpG

Pathways:
Protein processing in endoplasmic reticulum (map04141)
PI3K-Akt signaling pathway (map04151)
Integrated stress response (ISR) signaling pathway (map04156)
Necroptosis (map04217)
Antigen processing and presentation (map04612)
NOD-like receptor signaling pathway (map04621)
Plant-pathogen interaction (map04626)
IL-17 signaling pathway (map04657)
Th17 cell differentiation (map04659)
map04900 (map04900)
Progesterone-mediated oocyte maturation (map04914)
Estrogen signaling pathway (map04915)
Salmonella infection (map05132)
Pathways in cancer (map05200)
Chemical carcinogenesis - receptor activation (map05207)
Prostate cancer (map05215)
Lipid and atherosclerosis (map05417)
Fluid shear stress and atherosclerosis (map05418)

Functional classification:
KEGG Orthology (KO) > Brite Hierarchies > Protein families: metabolism > Protein phosphatases and associated proteins
KEGG Orthology (KO) > Brite Hierarchies > Protein families: genetic information processing > Chaperones and folding catalysts
KEGG Orthology (KO) > Brite Hierarchies > Protein families: genetic information processing > Membrane trafficking
KEGG Orthology (KO) > Brite Hierarchies > Protein families: genetic information processing > Proteasome
KEGG Orthology (KO) > Brite Hierarchies > Protein families: genetic information processing > Mitochondrial biogenesis
KEGG Orthology (KO) > Brite Hierarchies > Protein families: signaling and cellular processes > Exosome
Protein phosphatases and associated proteins > Protein serine/threonine phosphatases > Phosphoprotein phosphatases (PPPs) > Protein phosphatase-5 > PP5-interacting proteins
Chaperones and folding catalysts > Heat shock proteins > HSP90
Membrane trafficking > Autophagy > Chaperone mediated autophagy (CMA) > Chaperones
Proteasome > Eukaryotic proteasome > Assembling factors > Other assembling factors
Mitochondrial biogenesis > Mitochondrial quality control factors > Mitophagy factors > Parkin-independent mechanism factors
Exosome > Exosomal proteins > Proteins found in most exosomes

Genes in model organisms:
Homo sapiens (human): HSP90AA1, HSP90AB1
Mus musculus (house mouse): Hsp90ab1, Hsp90aa1
Drosophila melanogaster (fruit fly): Hsp83
Caenorhabditis elegans (nematode): hsp-90
Saccharomyces cerevisiae (budding yeast): HSC82, HSP82
Arabidopsis thaliana (thale cress): HSP90.1, Hsp81.4, HSP81-3, HSP81-2
Escherichia coli K-12 MG1655: htpG
Bacillus subtilis subsp. subtilis 168: htpG
Rattus norvegicus (rat): Hsp90aa1, Hsp90ab1
Danio rerio (zebrafish): hsp90ab1, hsp90aa1.1, hsp90aa1.2
Schizosaccharomyces pombe (fission yeast): hsp90
Oryza sativa japonica (Japanese rice): 136351808, HSP81-1, HSP81-2, HSP81-3, 9267802, 9267997
Mycobacterium tuberculosis H37Rv: htpG
Pseudomonas aeruginosa PAO1: PA1068, htpG
Synechocystis sp. PCC 6803: htpG

Cross-references:
COG: COG0326

References:
Yamazaki M et al. Nucleotide sequence of a full-length cDNA for 90 kDa heat-shock protein from human peripheral blood lymphocytes. Nucleic Acids Res 17:7108 (1989) PMID:2780322
Rebbe NF et al. Nucleotide sequence of a cDNA for a member of the human 90-kDa heat-shock protein family. Gene 53:235-45 (1987) PMID:3301534
